Caption: Main cellular mechanisms involved in muscle protein synthesis. Translational efficiency, although not exclusively, is largely determined by the activation of mTORC1 through existing functional ribosomes. The total pool of ribosomes will reasonably determine the maximum synthesis capacity (translational capacity) of the muscle cell. Myonuclear accretion through activation, proliferation, and fusion of satellite cells is proposed to be needed to support the increased transcriptional needs of the growing muscle and maintain a physiologically manageable myonuclear domain, ensuring efficient regulation of gene expression (transcriptional output) for protein synthesis. 4E-BP1, eukaryotic translation initiation factor 4E-binding protein 1; CASTOR1, cytosolic arginine sensor for mTORC1 subunit 1; DAGK, diacylglycerol kinase; FAK, focal adhesion kinase; GATOR1/2, GTPase-activating protein activity toward RAGs 1/2; IGF-1, insulin-like growth factor-1; eEF2, eukaryotic elongation factor 2; IR, insulin receptor; IRS-1, insulin receptor substrate-1; mTORC1, mechanistic target of rapamycin complex 1; SAC, stretch-activated channel; S6K1, ribosomal protein S6 kinase-1; Sestrin2, leucine sensor for mTORC1 pathway; TIF-I, transcription intermediary factor 1; UBTF, upstream binding transcription factor. Created with BioRender.com
Paper: Skeletal muscle memory: implications for sports, aging and nutrition. Íñigo M. Pérez-Castillo, et al. Front Nutr. 2025 Nov 19;12(NA). PMC12673669, F1
Pathway figure: Main cellular mechanisms involved in muscle protein synthesis
